Invertase 4 (SUC4, UniProt P10596); also called Beta-fructofuranosidase 4, Saccharase

Organism: Saccharomyces cerevisiae S288C
EC: 3.2.1.26
Location: Cytoplasmic
General function: Involved in hydrolase activity, hydrolyzing O-glycosyl compounds
Specific function: Hydrolysis of terminal non-reducing beta-D- fructofuranoside residues in beta-D-fructofuranosides

Pathways:
Starch and sucrose metabolism (PW002481); Galactose metabolism (ec00052); Starch and sucrose metabolism (ec00500)

Metabolites:
D-Glucose; D-Fructose; water; Sucrose

Gene Ontology:
Function: hydrolase activity, hydrolyzing O-glycosyl compounds; catalytic activity; hydrolase activity; hydrolase activity, acting on glycosyl bonds
Process: metabolic process; primary metabolic process; carbohydrate metabolic process

References:
PMID 2835632